Reaction: 1-18:0-2-lysophosphatidylcholine (MNXM1091651) + Triacylglycerol (16:1(9Z)/16:1(9Z)/18:2(9Z,12Z)) (MNXM1094197) = Phosphatidylcholine(18:0/18:2(9Z,12Z)) (MNXM1093752) + 1,2-Diacyl-sn-glycerol (dihexadec-9-enoyl, n-C16:1) (MNXM3774)
Not balanced or not checked.

The same reaction in each source database:
- BiGG: 1-18:0-2-lysophosphatidylcholine + Triacylglycerol (16:1(9Z)/16:1(9Z)/18:2(9Z,12Z)) = 1,2-Diacyl-sn-glycerol (dihexadec-9-enoyl, n-C16:1) + Phosphatidylcholine(18:0/18:2(9Z,12Z))

Names: Phospholipid: diacylglycerol acyltransferase (16:1(9Z)/16:1(9Z)/18:2(9Z,12Z))

Source identifiers: BiGG PLDAGAT_HDE_HDE_LNA_PC_4_c
MetaNetX MNXR161391
